Complex: BAFL-BAF complex
Species: Homo sapiens
Database: CORUM
Description: BAF-L regulates BAF function via heterodimerization and might thereby influence tissue-specific roles of BAF.
Functions: nucleus; chromatin organization
Cell line: HeLa cells
Purification: coimmunoprecipitation
Reference: PMID 16337940

Subunits (2):
- BANF2 (BANF family member 2): Barrier-to-autointegration factor-like protein
- BANF1 (barrier to autointegration nuclear assembly factor 1): Barrier-to-autointegration factor
